Left side:
- 5-methoxy-2-methyl-3-(all-trans-octaprenyl)benzene-1,4-diol [5-methoxy-2-methyl-3-octaprenylhydroquinone]: CHEBI:60656; formula C48H74O3, charge 0; SMILES COc1cc(O)c(C)c(C/C=C(\C)CC/C=C(\C)CC/C=C(\C)CC/C=C(\C)CC/C=C(\C)CC/C=C(\C)CC/C=C(\C)CCC=C(C)C)c1O
- AH2 [hydrogen donor]: CHEBI:17499; formula H2R, charge 0; SMILES [H]*[H]
- O2 [dioxygen]: CHEBI:15379; formula O2, charge 0; SMILES O=O
Right side:
- 3-demethylubiquinol-8: CHEBI:61705; formula C48H74O4, charge 0; SMILES COc1c(O)c(O)c(C)c(C/C=C(\C)CC/C=C(\C)CC/C=C(\C)CC/C=C(\C)CC/C=C(\C)CC/C=C(\C)CC/C=C(\C)CCC=C(C)C)c1O
- A [hydrogen acceptor]: CHEBI:13193; formula R, charge 0; SMILES *
- H2O [water]: CHEBI:15377; formula H2O, charge 0; SMILES O
Reaction SMILES (left to right): COC1=CC(O)=C(C)C(C/C=C(\C)CC/C=C(\C)CC/C=C(\C)CC/C=C(\C)CC/C=C(\C)CC/C=C(\C)CC/C=C(\C)CCC=C(C)C)=C1O.[H]*[H].O=O>>COC1=C(O)C(O)=C(C)C(C/C=C(\C)CC/C=C(\C)CC/C=C(\C)CC/C=C(\C)CC/C=C(\C)CC/C=C(\C)CC/C=C(\C)CCC=C(C)C)=C1O.*.[H]O[H]
Status: approved, chemically balanced.

Literature: PMID:11583838

These participants make up RHEA:29403: 5-methoxy-2-methyl-3-(all-trans-octaprenyl)benzene-1,4-diol + AH2 + O2 = 3-demethylubiquinol-8 + A + H2O
Cross-references: EcoCyc OCTAPRENYL-METHYL-METHOXY-BENZOQ-OH-RXN; MetaCyc OCTAPRENYL-METHYL-METHOXY-BENZOQ-OH-RXN
